Mitochondrial carrier deficiency associated with shuttle disturbances
Organism: Homo sapiens. WikiPathways WP5507.
Classified as: disease pathway; glycine metabolic pathway; glutamine metabolic pathway; breast cancer; cancer pathway; triple-receptor negative breast cancer; amino acid metabolic disorder; serine metabolic pathway; amino acid metabolic pathway

Amino acid metabolism in triple-negative breast cancer cells. The glutamine, serine and glycine metabolic pathways are significantly upregulated. The upregulated expression of key genes within the glutamine, serine and glycine metabolic pathways have also been observed in triple-negative breast cancer cells. Associated to the main shuttles described in figure 43.2 in the second edition of "Physician’s Guide to the Diagnosis, Treatment, and Follow-Up of Inherited Metabolic Diseases" by Blau et al.

Steps of the pathway (the order is not curated; it follows the arrows of the diagram):
1. Aspartate + DEE82 <=> Oxaloacetate + Glutamate + 2-oxoglutarate (catalysed by GOT2; Rhea 21827)
2. Oxaloacetate leads to [TCA cycle]
3. [TCA cycle] leads to [Oxidative phosphorylation]
4. Glutamate + H⁺ + DEE3 is converted to Glutamate + H⁺ (catalysed by SLC25A22; Rhea 70958)
5. Glutamate + Aspartate leads to Glutamate + Aspartate (promoted by SLC25A12, SLC25A13, CTLN2; NICCD, DEE39; Rhea 70786)
6. Glutamate is converted to 2-oxoglutarate (catalysed by GLUD1; Rhea 11613; Maybe also reversed reaction possible through GLUD1, GLUD1 can use both NAD(H) and NADP(H) which are different RHEA entries)
7. 2-oxoglutarate leads to [TCA cycle]

Gene products (5): GOT2, SLC25A22, SLC25A12, SLC25A13, GLUD1

Small molecules: H⁺ (CHEBI:24636), Glutamate (PubChem-compound 33032), Aspartate (CHEBI:29995), Oxaloacetate (HMDB0000223), 2-oxoglutarate (HMDB0000208)

Linked pathways: TCA cycle; Oxidative phosphorylation
Diagram labels: Mitochondrion; Cytoplasm
Notes on components:
- SLC25A22: Mitochondrial membrane transporter
- SLC25A12: Mitochondrial membrane transporter
- SLC25A13: Mitochondrial membrane transporter
References:
- Wang Z et al. (2020) Metabolic reprogramming in triple-negative breast cancer. Cancer Biol Med. PMID 32296576
- Christiaan F. Labuschagne et al. (2014) Serine, but Not Glycine, Supports One-Carbon Metabolism and Proliferation of Cancer Cells https://doi.org/10.1016/j.celrep.2014.04.045. DOI 10.1016/j.celrep.2014.04.045
- Bhutia YD et al. (2015) Amino Acid transporters in cancer and their relevance to "glutamine addiction": novel targets for the design of a new class of anticancer drugs. Cancer Res. PMID 25855379
- Kim SK et al. (2014) Differential expression of enzymes associated with serine/glycine metabolism in different breast cancer subtypes. PLoS One. PMID 24979213
- Kung HN et al. (2011) Glutamine synthetase is a genetic determinant of cell type-specific glutamine independence in breast epithelia. PLoS Genet. PMID 21852960